Rhodamine 123
Rattus norvegicus, Comparative Toxicogenomics Database, MeSH D020112

Interactions in context:
- [P-glycoprotein inducer and activator TX5 results in increased activity of ABCB1 protein] which results in increased export of Rhodamine 123 (PMID 31756430)
- [Verapamil results in decreased activity of ABCB1 protein] inhibits the reaction [P-glycoprotein inducer and activator TX5 results in increased export of Rhodamine 123] (PMID 31756430)

Effects on cell and tissue processes:
- [Verapamil results in increased positive regulation of intestinal absorption] which results in increased uptake of Rhodamine 123, in Intestine, Small (PMID 33965372)
